Differential methylation of genes in the B-cell receptor signalling pathway
Novel genes exhibiting DNA methylation alterations in Korean patients with chronic lymphocytic leukaemia: a methyl-CpG-binding domain sequencing study. Miyoung Kim, et al. Sci Rep. 2020;10:1085. PMC6978354, F6

Differential methylation of genes in the B-cell receptor signalling pathway. Hypo- and hypermethylated genes are indicated in green and red, respectively.

Text mining of the figure suggests these Homo sapiens genes: CD22, CD72, PTPN6, SYK, CD79A, DAPP1, LYN, VAV2, BLNK, RAC1, BTK, PLCG2, PPP3CA, GRB2, SOS2, HRAS, MAP2K2, FOS, DAO, MALT1, PRKCB, CHUK, IKBKG, IKBKB, NFKB1, IFITM1, NFKBIA, PIK3CA, CD19, CR2
